Pathway figure: Schematic representation of physiological and pathological aspects (major sources of oxidative stress) in Alzheimer’s disease (AD) and their corresponding antioxidant defense approach by anthocyanin in cholinergic neurons
Paper: Natural Antioxidant Anthocyanins—A Hidden Therapeutic Candidate in Metabolic Disorders with Major Focus in Neurodegeneration. Rahat Ullah, et al. Nutrients. 2019 Jun;11(6):1195. PMC6628002, Figure 2
Candidate Homo sapiens genes, from OCR of the figure and alias matching: GFAP, APP, BAX, CASP3

Caption: The schematic representation of physiological and pathological aspects (major sources of oxidative stress) in Alzheimer’s disease (AD) and their corresponding antioxidant defense approach by anthocyanin in cholinergic neurons. Mitochondrial abnormalities, advanced glycation end products (RAGE), redox-active metals (iron, copper and zinc), amyloid beta (Aβ) deposition, and alterations in cell signaling pathways are major sources of Oxidative stress (OxS) in AD. In an amyloidogenic pathway, the generated neurotoxic Aβ40/42 peptides from integral membrane protein Amyloid precursor Protein (APP) after sequential cleavage by β and γ-secretase is aggregated and formed oligomers before plaque (extracellularly) and neurofibrillary tangles (intracellularly) formation. This results in the disruption of calcium homeostasis, blocked ion channels, mitochondrial dysfunction impairment of energy metabolism, and glial cell activation that ultimately leads to oxidative stress resulting in neuronal cell death. In contrast, in a non-amyloidogenic pathway, APP is initially cleaved by α-secretase followed by further cleavage by γ-secretase excluding the possibility of Aβ generation and thus ROS production. Anthocyanin inhibited generated oxidative stress (OxS) in AD providing a neuro-protective effect. Abbreviations. BACE1, beta-site APP cleaving enzyme 1; βCTF, Beta site intracellular carboxyl terminal fragment; AICD, amyloid intracellular domain; APP, Amyloid precursor protein, GFAP, Glial fibrillary acidic protein, Iba-1, ionized calcium adaptor binding molecule 1, NF-κB, Nuclear factor-κB, p- JNK, phospo c-Jun N-terminal Kinase.
